CGP 12177
Rattus norvegicus, Comparative Toxicogenomics Database, MeSH C033394

CGP 12177 binds to protein:
- Adrb1, Adrb3 (PMID 10217540)
- Adrb2 (PMID 17628611)

CGP 12177 results in increased activity of protein:
- Adrb3 (PMID 8569714)

CGP 12177 results in increased expression of mRNA:
- Lpl (PMID 9032464)

Interactions in context:
- Atenolol inhibits the reaction [CGP 12177 binds to ADRB1 protein] (PMID 2462161)
- Carvedilol inhibits the reaction [CGP 12177 binds to ADRB1 protein] (PMID 2462161)
- CGP 20712A inhibits the reaction [CGP 12177 binds to ADRB1 protein] (PMID 2462161)
- Labetalol inhibits the reaction [CGP 12177 binds to ADRB1 protein] (PMID 2462161)
- Nebivolol inhibits the reaction [CGP 12177 binds to ADRB1 protein] (PMID 2462161)
- Pindolol inhibits the reaction [CGP 12177 binds to ADRB1 protein] (PMID 2462161)
- Propranolol inhibits the reaction [CGP 12177 binds to ADRB1 protein] (PMID 2462161)
- Atenolol inhibits the reaction [CGP 12177 binds to ADRB2 protein] (PMID 2462161)
- Carvedilol inhibits the reaction [CGP 12177 binds to ADRB2 protein] (PMID 2462161)
- ICI 118551 inhibits the reaction [CGP 12177 binds to ADRB2 protein] (PMID 2462161)
- Labetalol inhibits the reaction [CGP 12177 binds to ADRB2 protein] (PMID 2462161)
- Pindolol inhibits the reaction [CGP 12177 binds to ADRB2 protein] (PMID 2462161)
- Propranolol inhibits the reaction [CGP 12177 binds to ADRB2 protein] (PMID 2462161)
- 3-(2-ethylphenoxy)-1-(1,2,3,4-tetrahydronaphth-1-ylamino)-2-propanol oxalate inhibits the reaction [CGP 12177 results in increased activity of ADRB3 protein] (PMID 8569714)
- CGP 12177 binds to and results in increased activity of ADRB3 protein (PMID 7815362)
- GH1 protein promotes the reaction [CGP 12177 results in increased metabolism of Lipids] (PMID 14981226)
